# (2S,3S)-2-hydroxytridecane-1,2,3-tricarboxylate oxaloacetate-lyase (CoA-acylating)
KEGG reaction R03735

Equation
(2S,3S)-2-Hydroxytridecane-1,2,3-tricarboxylate + CoA <=> Lauroyl-CoA + H2O + Oxaloacetate

Compounds
* H2O (C00001, H2O)
* CoA (C00010, C21H36N7O16P3S)
* Oxaloacetate (C00036, C4H4O5)
* Lauroyl-CoA (C01832, C33H58N7O17P3S)
* (2S,3S)-2-Hydroxytridecane-1,2,3-tricarboxylate (C04655, C16H28O7)

Substrate-product pairs
* CoA / Lauroyl-CoA (RC00004)
* Oxaloacetate / (2S,3S)-2-Hydroxytridecane-1,2,3-tricarboxylate (RC00406)

Enzymes
* 4.1.3.24 malyl-CoA lyase (EC 2.3.3.2)

Cross-references
* RHEA: 16608
